MNXR102224: Ornithine transport in via proton symport

Reaction: PMF [side 1] + L-ornithine [side 1] = PMF [side 2] + L-ornithine [side 2]
Mass and charge balanced. Transport between compartments.
Compounds:
- PMF (MNXM01; mnx:PMF), H, charge 1, SMILES [H+]
- L-ornithine (MNXM741175; chebi:46911), C5H13N2O2, charge 1, SMILES [NH3+]CCC[C@H]([NH3+])C(=O)[O-]

The same reaction in each source database:
- BiGG ORNt2 (Ornithine transport in via proton symport): H+ [cytosol] + L Ornithine C5H13N2O2 [cytosol] = H+ [extracellular] + L Ornithine C5H13N2O2 [extracellular]
- BiGG ORNt2r (Orntithine reversible transport in via proton symport): H+ [cytosol] + Ornithine [cytosol] = H+ [extracellular] + Ornithine [extracellular]
- ModelSEED rxn05628 (Arginine permease; CAN1_2; ornithine transport in via proton symport; orntithine reversible transport in via proton symport; orntithinereversibletransportinviaprotonsymport): Ornithine [outside] + H+ [outside] = Ornithine [inside] + H+ [inside]
- VMH ORNt2r: h [extracellular] + Ornithine [extracellular] => h [cytosol] + Ornithine [cytosol]
- VMH ORNt2rpp: h [periplasm] + Ornithine [periplasm] => h [cytosol] + Ornithine [cytosol]
